N-oleoylethanolamine
Mus musculus, Comparative Toxicogenomics Database, MeSH C033595

N-oleoylethanolamine results in decreased expression of protein:
- Ptgs2 (PMID 17906680)

Interactions in context:
- PPARA results in increased susceptibility to N-oleoylethanolamine (PMID 17906680)

Effects on cell and tissue processes:
- [Docosahexaenoic Acids affects endocannabinoid signaling pathway] which results in decreased abundance of N-oleoylethanolamine, in Plasma (PMID 26219414)
- [3-(2-hydroxy-4-(1,1-dimethylheptyl)phenyl)-4-(3-hydroxypropyl)cyclohexanol affects ethanolamine metabolic process] which results in decreased abundance of N-oleoylethanolamine, in Corpus Striatum (PMID 30542263)
- [3-(2-hydroxy-4-(1,1-dimethylheptyl)phenyl)-4-(3-hydroxypropyl)cyclohexanol affects ethanolamine metabolic process] which results in decreased abundance of N-oleoylethanolamine, in Hippocampus (PMID 30542263)
- [3-(2-hydroxy-4-(1,1-dimethylheptyl)phenyl)-4-(3-hydroxypropyl)cyclohexanol affects ethanolamine metabolic process] which results in decreased abundance of N-oleoylethanolamine, in Cerebral Cortex (PMID 30542263)
- [3-(2-hydroxy-4-(1,1-dimethylheptyl)phenyl)-4-(3-hydroxypropyl)cyclohexanol affects ethanolamine metabolic process] which results in decreased abundance of N-oleoylethanolamine, in Hypothalamus (PMID 30542263)
- [3-(2-hydroxy-4-(1,1-dimethylheptyl)phenyl)-4-(3-hydroxypropyl)cyclohexanol affects ethanolamine metabolic process] which results in decreased abundance of N-oleoylethanolamine, in Mesencephalon (PMID 30542263)
- [Cannabidiol affects ethanolamine metabolic process] which results in increased abundance of N-oleoylethanolamine, in Eye (PMID 30550613)
- [[Cannabidiol affects lipid metabolic process] which affects ethanolamine metabolic process] which results in increased abundance of N-oleoylethanolamine, in Eye (PMID 30550613)
- [Cannabidiol affects lipid metabolic process] which results in increased abundance of N-oleoylethanolamine, in Eye (PMID 30550613)
- [CNR2 protein affects lipid metabolic process] which affects the abundance of N-oleoylethanolamine, in Eye (PMID 30232034)
- [Dronabinol affects lipid metabolic process] which affects the abundance of N-oleoylethanolamine, in Brain Stem (PMID 29408467)
- [Dronabinol affects lipid metabolic process] which results in decreased abundance of N-oleoylethanolamine, in Cerebellum (PMID 29408467)
- [Dronabinol affects lipid metabolic process] which results in decreased abundance of N-oleoylethanolamine, in Thalamus (PMID 29408467)
- [Dronabinol affects lipid metabolic process] which results in decreased abundance of N-oleoylethanolamine, in Hypothalamus (PMID 29408467)
- [Dronabinol affects lipid metabolic process] which results in decreased abundance of N-oleoylethanolamine, in Mesencephalon (PMID 29408467)
- [Dronabinol affects lipid metabolic process] which results in increased abundance of N-oleoylethanolamine, in Corpus Striatum (PMID 29408467)
